Organism: Vibrionales
Source: RegPrecise 3
Regulator type: Transcription factor
Regulation mode: repressor
Genomes: Vibrio vulnificus CMCP6 (5 genes); Vibrio parahaemolyticus RIMD 2210633 (5 genes); Vibrio cholerae O1 biovar eltor str. N16961 (5 genes); Photobacterium profundum SS9 (5 genes); Vibrio fischeri ES114 (4 genes); Vibrio angustum S14 (5 genes); Vibrio salmonicida LFI1238 (4 genes); Vibrio shilonii AK1 (5 genes); Vibrio splendidus LGP32 (5 genes); Vibrio harveyi ATCC BAA-1116 (5 genes)
Most common sites: CCCCTATATGTTGTGT, CCACAATATATTGTGT, TAACCCCATATAGTGT, CTACAATATATAGATA, CCCCAATATGTAGTGT, TAGCACTATCTTGTAA

Regulated gene orthologs, most conserved first:
- nrdD (Ribonucleotide reductase of class III (anaerobic), large subunit (EC 1.17.4.2)): 10 of 10 genomes (VV20337, VPA0941, VCA0511, PBPRB0442, VF_A0281, VAS14_13509, VSAL_II0791, VSAK1_14882, VS_II0710, VIBHAR_05713)
- nrdG (Ribonucleotide reductase of class III (anaerobic), activating protein (EC 1.97.1.4)): 10 of 10 genomes (VV20336, VPA0940, VCA0512, PBPRB0443, VF_A0282, VAS14_13504, VSAL_II0790, VSAK1_14877, VS_II0712, VIBHAR_05714)
- nrdA (Ribonucleotide reductase of class Ia (aerobic), alpha subunit (EC 1.17.4.1)): 10 of 10 genomes (VV1_3041, VP1934, VC1256, PBPRA2459, VF_1202, VAS14_18479, VSAL_I1769, VSAK1_01227, VS_1939, VIBHAR_02733)
- nrdB (Ribonucleotide reductase of class Ia (aerobic), beta subunit (EC 1.17.4.1)): 10 of 10 genomes (VV1_3042, VP1935, VC1255, PBPRA2460, VF_1201, VAS14_18474, VSAL_I1770, VSAK1_01222, VS_1940, VIBHAR_02734)
- yfaE (Ferredoxin): 8 of 10 genomes (VV1_3043, VP1936, VC1254, PBPRA2461, VAS14_18469, VSAK1_01217, VS_1941, VIBHAR_02735)

Regulog: NrdR - Vibrionales
Biological process: Deoxyribonucleotide biosynthesis
Effector: Deoxyribonucleotides
Regulator family: NrdR
